Type: protein
Organism: Homo sapiens

Curated causal relations that act on it:
Aflibercept (chemical) down-regulates the activity of [this protein] by chemical inhibition.
  Evidence (PMID 22813448; Homo sapiens): Aflibercept, a fusion protein with binding domains from native VEGF receptors, binds VEGF-A, VEGF-B, and placental growth factors 1 and 2 with high affinity.This soluble decoy receptor is produced by fusing all-human DNA sequences of the second immunoglobulin (Ig) domain of human VEGF receptor (VEGFR) 1 to the third Ig domain of human VEGFR-2, which then is fused to the Fc region of human IgG-1.2 Aflibercept binds to all VEGF-A and VEGF-B isoforms, as well as the highly related placental growth factor.

Regulated entity: PGF
Identifier: P49763
Protein name: Placenta growth factor